valencene and 7-epi-alpha-selinene biosynthesis (MetaCyc pathway; reactions matched in BKMS-react)

- valencene synthase (EC 4.2.3.73): (2E,6E)-farnesyl diphosphate = (+)-valencene + diphosphate
   note: natural substrates
   ids: KEGG R08691; MetaCyc RXN-8608; BRENDA BR49556
- 7-epi-alpha-selinene synthase (EC 4.2.3.86): (2E,6E)-farnesyl diphosphate = 7-epi-alpha-selinene + diphosphate
   note: natural substrates
   ids: MetaCyc RXN-8609; BRENDA BR49727
Gene names in square brackets are Swiss-Prot proteins with that EC number.